Ortholog: ribosome biogenesis GTPase / thiamine phosphate phosphatase
KEGG ortholog K06949
Symbol: rsgA, engC
EC: 3.6.1.-, 3.1.3.100

[Reactions catalysed]
  Thiamin diphosphate + H2O <=> Thiamin monophosphate + Orthophosphate (R00615)
  Thiamin monophosphate + H2O <=> Thiamine + Orthophosphate (R02135)

[Pathways]
  Thiamine metabolism (map00730)
  Metabolic pathways (map01100)

[Functional classification]
  KEGG Orthology (KO) > Brite Hierarchies > Protein families: genetic information processing > Ribosome biogenesis
  Enzymes > 3. Hydrolases > 3.1  Acting on ester bonds > 3.1.3  Phosphoric-monoester hydrolases > 3.1.3.100  thiamine phosphate phosphatase
  Ribosome biogenesis > Prokaryotic type > GTPases

[Genes in model organisms]
  Arabidopsis thaliana (thale cress): emb1688
  Escherichia coli K-12 MG1655: rsgA
  Bacillus subtilis subsp. subtilis 168: yloQ
  Oryza sativa japonica (Japanese rice): 4335637
  Mycobacterium tuberculosis H37Rv: Rv3228
  Pseudomonas aeruginosa PAO1: PA4952
  Synechocystis sp. PCC 6803: sll0898

[Cross-references]
  COG: COG1162
  GO: 0042131

[References]
  Britton RA. Role of GTPases in bacterial ribosome assembly. Annu Rev Microbiol 63:155-76 (2009) doi:10.1146/annurev.micro.091208.073225
  Muller IB et al. The vitamin B1 metabolism of Staphylococcus aureus is controlled at enzymatic and transcriptional levels. PLoS One 4:e7656 (2009) doi:10.1371/journal.pone.0007656
